tetraacyldisaccharide 4'-kinase
Rhea reaction RHEA:67840 (part 2 of 2)

- Legionella pneumophila subsp. pneumophila (strain Philadelphia 1 / ATCC 33152 / DSM 7513): lpxK, Tetraacyldisaccharide 4'-kinase (Q5ZUI0; by sequence model)
- Leptospira biflexa serovar Patoc (strain Patoc 1 / ATCC 23582 / Paris): lpxK, Tetraacyldisaccharide 4'-kinase (B0SMC0; by sequence model)
- Leptospira biflexa serovar Patoc (strain Patoc 1 / Ames): lpxK, Tetraacyldisaccharide 4'-kinase (B0SDY8; by sequence model)
- Leptothrix cholodnii (strain ATCC 51168 / LMG 8142 / SP-6) (Leptothrix discophora (strain SP-6)): lpxK, Tetraacyldisaccharide 4'-kinase (B1Y6I4; by sequence model)
- Mannheimia succiniciproducens (strain KCTC 0769BP / MBEL55E): lpxK, Tetraacyldisaccharide 4'-kinase (Q65U20; by sequence model)
- Maricaulis maris (strain MCS10) (Caulobacter maris): lpxK, Tetraacyldisaccharide 4'-kinase (Q0AS12; by sequence model)
- Mesorhizobium japonicum (strain LMG 29417 / CECT 9101 / MAFF 303099) (Mesorhizobium loti (strain MAFF 303099)): lpxK, Tetraacyldisaccharide 4'-kinase (P58185; by sequence model)
- Methylibium petroleiphilum (strain ATCC BAA-1232 / LMG 22953 / PM1): lpxK, Tetraacyldisaccharide 4'-kinase (A2SIQ1; by sequence model)
- Methylobacillus flagellatus (strain ATCC 51484 / DSM 6875 / VKM B-1610 / KT): lpxK, Tetraacyldisaccharide 4'-kinase (Q1GZI1; by sequence model)
- Methylobacterium nodulans (strain LMG 21967 / CNCM I-2342 / ORS 2060): lpxK, Tetraacyldisaccharide 4'-kinase (B8IPK9; by sequence model)
- Methylobacterium radiotolerans (strain ATCC 27329 / DSM 1819 / JCM 2831 / NBRC 15690 / NCIMB 10815 / 0-1): lpxK, Tetraacyldisaccharide 4'-kinase (B1LYS1; by sequence model)
- Methylobacterium sp. (strain 4-46): lpxK, Tetraacyldisaccharide 4'-kinase (B0UJ62; by sequence model)
- Methylococcus capsulatus (strain ATCC 33009 / NCIMB 11132 / Bath): lpxK, Tetraacyldisaccharide 4'-kinase (Q60B49; by sequence model)
- Methylorubrum extorquens (strain CM4 / NCIMB 13688) (Methylobacterium extorquens): lpxK, Tetraacyldisaccharide 4'-kinase (B7KT03; by sequence model)
- Methylorubrum extorquens (strain PA1) (Methylobacterium extorquens): lpxK, Tetraacyldisaccharide 4'-kinase (A9W6S6; by sequence model)
- Methylorubrum populi (strain ATCC BAA-705 / NCIMB 13946 / BJ001) (Methylobacterium populi): lpxK, Tetraacyldisaccharide 4'-kinase (B1ZHI5; by sequence model)
- Neisseria gonorrhoeae (strain ATCC 700825 / FA 1090): lpxK, Tetraacyldisaccharide 4'-kinase (Q5F9Z2; by sequence model)
- Neisseria meningitidis serogroup A / serotype 4A (strain DSM 15465 / Z2491): lpxK, Tetraacyldisaccharide 4'-kinase (Q9JVE4; by sequence model)
- Neisseria meningitidis serogroup B (strain ATCC BAA-335 / MC58): lpxK, Tetraacyldisaccharide 4'-kinase (Q9K0D7; by sequence model)
- Neisseria meningitidis serogroup C (strain 053442): lpxK, Tetraacyldisaccharide 4'-kinase (A9M2V4; by sequence model)
- Neisseria meningitidis serogroup C / serotype 2a (strain ATCC 700532 / DSM 15464 / FAM18): lpxK, Tetraacyldisaccharide 4'-kinase (A1KST3; by sequence model)
- Nitratidesulfovibrio vulgaris (strain ATCC 29579 / DSM 644 / CCUG 34227 / NCIMB 8303 / VKM B-1760 / Hildenborough) (Desulfovibrio vulgaris): lpxK, Tetraacyldisaccharide 4'-kinase (Q728Y4; by sequence model)
- Nitratidesulfovibrio vulgaris (strain DSM 19637 / Miyazaki F) (Desulfovibrio vulgaris): lpxK, Tetraacyldisaccharide 4'-kinase (B8DP49; by sequence model)
- Nitrobacter hamburgensis (strain DSM 10229 / NCIMB 13809 / X14): lpxK, Tetraacyldisaccharide 4'-kinase (Q1QIN5; by sequence model)
- Nitrobacter winogradskyi (strain ATCC 25391 / DSM 10237 / CIP 104748 / NCIMB 11846 / Nb-255): lpxK, Tetraacyldisaccharide 4'-kinase (Q3SPI3; by sequence model)
- Nitrosococcus oceani (strain ATCC 19707 / BCRC 17464 / JCM 30415 / NCIMB 11848 / C-107): lpxK, Tetraacyldisaccharide 4'-kinase (Q3J7R7; by sequence model)
- Nitrosomonas europaea (strain ATCC 19718 / CIP 103999 / KCTC 2705 / NBRC 14298): lpxK, Tetraacyldisaccharide 4'-kinase (Q82SY2)
- Nitrosomonas eutropha (strain DSM 101675 / C91 / Nm57): lpxK, Tetraacyldisaccharide 4'-kinase (Q0AEA0)
- Oleidesulfovibrio alaskensis (strain ATCC BAA-1058 / DSM 17464 / G20) (Desulfovibrio alaskensis): lpxK, Tetraacyldisaccharide 4'-kinase (Q30Y50; by sequence model)
- Parabacteroides distasonis (strain ATCC 8503 / DSM 20701 / CIP 104284 / JCM 5825 / NCTC 11152): lpxK, Tetraacyldisaccharide 4'-kinase (A6LIV7; by sequence model)
- Paraburkholderia xenovorans (strain LB400): lpxK, Tetraacyldisaccharide 4'-kinase (Q13US1; by sequence model)
- Paracoccus denitrificans (strain Pd 1222): lpxK, Tetraacyldisaccharide 4'-kinase (A1B3U2; by sequence model)
- Paramagnetospirillum magneticum (strain ATCC 700264 / AMB-1) (Magnetospirillum magneticum): lpxK, Tetraacyldisaccharide 4'-kinase (Q2VZS8; by sequence model)
- Parvibaculum lavamentivorans (strain DS-1 / DSM 13023 / NCIMB 13966): lpxK, Tetraacyldisaccharide 4'-kinase (A7HQR4; by sequence model)
- Pasteurella multocida (strain Pm70): lpxK, Tetraacyldisaccharide 4'-kinase (Q9CMG8; by sequence model)
- Pectobacterium atrosepticum (strain SCRI 1043 / ATCC BAA-672) (Erwinia carotovora subsp. atroseptica): lpxK, Tetraacyldisaccharide 4'-kinase (Q6D438; by sequence model)
- Pectobacterium carotovorum subsp. carotovorum (strain PC1): lpxK, Tetraacyldisaccharide 4'-kinase (C6DFA2; by sequence model)
- Pelagibacter ubique (strain HTCC1062): lpxK, Tetraacyldisaccharide 4'-kinase (Q4FPB7; by sequence model)
- Pelobacter propionicus (strain DSM 2379 / NBRC 103807 / OttBd1): lpxK, Tetraacyldisaccharide 4'-kinase (A1ATF5; by sequence model)
- Pelodictyon phaeoclathratiforme (strain DSM 5477 / BU-1): lpxK, Tetraacyldisaccharide 4'-kinase (B4SDV3; by sequence model)
- Phenylobacterium zucineum (strain HLK1): lpxK, Tetraacyldisaccharide 4'-kinase (B4REI3; by sequence model)
- Phocaeicola vulgatus (strain ATCC 8482 / DSM 1447 / JCM 5826 / CCUG 4940 / NBRC 14291 / NCTC 11154) (Bacteroides vulgatus): lpxK, Tetraacyldisaccharide 4'-kinase (A6L0S5; by sequence model)
- Photobacterium profundum (strain SS9): lpxK, Tetraacyldisaccharide 4'-kinase (Q6LPK7; by sequence model)
- Photorhabdus laumondii subsp. laumondii (strain DSM 15139 / CIP 105565 / TT01) (Photorhabdus luminescens subsp. laumondii): lpxK, Tetraacyldisaccharide 4'-kinase (Q7N6C5; by sequence model)
- Polaromonas naphthalenivorans (strain CJ2): lpxK, Tetraacyldisaccharide 4'-kinase (A1VNK5; by sequence model)
- Polaromonas sp. (strain JS666 / ATCC BAA-500): lpxK, Tetraacyldisaccharide 4'-kinase (Q129C9; by sequence model)
- Polynucleobacter asymbioticus (strain DSM 18221 / CIP 109841 / QLW-P1DMWA-1) (Polynucleobacter necessarius subsp. asymbioticus): lpxK, Tetraacyldisaccharide 4'-kinase (A4SVJ1; by sequence model)
- Polynucleobacter necessarius subsp. necessarius (strain STIR1): lpxK, Tetraacyldisaccharide 4'-kinase (B1XTC8; by sequence model)
- Porphyromonas gingivalis (strain ATCC 33277 / DSM 20709 / CIP 103683 / JCM 12257 / NCTC 11834 / 2561): lpxK, Tetraacyldisaccharide 4'-kinase (B2RIK3; by sequence model)
- Porphyromonas gingivalis (strain ATCC BAA-308 / W83): lpxK, Tetraacyldisaccharide 4'-kinase (Q7MWH4; by sequence model)
- Proteus mirabilis (strain HI4320): lpxK, Tetraacyldisaccharide 4'-kinase (B4ET31; by sequence model)
- Pseudoalteromonas atlantica (strain T6c / ATCC BAA-1087): lpxK, Tetraacyldisaccharide 4'-kinase (Q15UY6; by sequence model)
- Pseudoalteromonas translucida (strain TAC 125): lpxK, Tetraacyldisaccharide 4'-kinase (Q3IGX6; by sequence model)
- Pseudomonas aeruginosa (strain ATCC 15692 / DSM 22644 / CIP 104116 / JCM 14847 / LMG 12228 / 1C / PRS 101 / PAO1): lpxK, Tetraacyldisaccharide 4'-kinase (Q9HZM3; by sequence model)
- Pseudomonas aeruginosa (strain LESB58): lpxK, Tetraacyldisaccharide 4'-kinase (B7V147; by sequence model)
- Pseudomonas aeruginosa (strain UCBPP-PA14): lpxK, Tetraacyldisaccharide 4'-kinase (Q02PE4; by sequence model)
- Pseudomonas entomophila (strain DSM 28517 / CCUG 61470 / CECT 7985 / L48): lpxK, Tetraacyldisaccharide 4'-kinase (Q1ID01; by sequence model)
- Pseudomonas fluorescens (strain ATCC BAA-477 / NRRL B-23932 / Pf-5): lpxK, Tetraacyldisaccharide 4'-kinase (Q4KFT5; by sequence model)
- Pseudomonas fluorescens (strain Pf0-1): lpxK, Tetraacyldisaccharide 4'-kinase (Q3K8J2; by sequence model)
- Pseudomonas fluorescens (strain SBW25): lpxK, Tetraacyldisaccharide 4'-kinase (C3JY29; by sequence model)
- Pseudomonas paraeruginosa (strain DSM 24068 / PA7) (Pseudomonas aeruginosa (strain PA7)): lpxK, Tetraacyldisaccharide 4'-kinase (A6V3B7; by sequence model)
- Pseudomonas putida (strain ATCC 47054 / DSM 6125 / CFBP 8728 / NCIMB 11950 / KT2440): lpxK, Tetraacyldisaccharide 4'-kinase (Q88LM9; by sequence model)
- Pseudomonas putida (strain ATCC 700007 / DSM 6899 / JCM 31910 / BCRC 17059 / LMG 24140 / F1): lpxK, Tetraacyldisaccharide 4'-kinase (A5W728; by sequence model)
- Pseudomonas putida (strain GB-1): lpxK, Tetraacyldisaccharide 4'-kinase (B0KF41; by sequence model)
- Pseudomonas putida (strain W619): lpxK, Tetraacyldisaccharide 4'-kinase (B1J506; by sequence model)
- Pseudomonas savastanoi pv. phaseolicola (strain 1448A / Race 6) (Pseudomonas syringae pv. phaseolicola (strain 1448A / Race 6)): lpxK, Tetraacyldisaccharide 4'-kinase (Q48L54; by sequence model)
- Pseudomonas syringae pv. syringae (strain B728a): lpxK, Tetraacyldisaccharide 4'-kinase (Q4ZVY9; by sequence model)
- Pseudomonas syringae pv. tomato (strain ATCC BAA-871 / DC3000): lpxK, Tetraacyldisaccharide 4'-kinase (Q87YF5; by sequence model)
- Psychrobacter arcticus (strain DSM 17307 / VKM B-2377 / 273-4): lpxK, Tetraacyldisaccharide 4'-kinase (Q4FS43; by sequence model)
- Psychrobacter cryohalolentis (strain ATCC BAA-1226 / DSM 17306 / VKM B-2378 / K5): lpxK, Tetraacyldisaccharide 4'-kinase (Q1QBV9; by sequence model)
- Psychromonas ingrahamii (strain DSM 17664 / CCUG 51855 / 37): lpxK, Tetraacyldisaccharide 4'-kinase (A1STC8; by sequence model)
- Ralstonia nicotianae (strain ATCC BAA-1114 / GMI1000) (Ralstonia solanacearum): lpxK, Tetraacyldisaccharide 4'-kinase (Q8XWE4; by sequence model)
- Rhizobium etli (strain ATCC 51251 / DSM 11541 / JCM 21823 / NBRC 15573 / CFN 42): lpxK, Tetraacyldisaccharide 4'-kinase (Q2KBX9; by sequence model)
- Rhizobium etli (strain CIAT 652): lpxK, Tetraacyldisaccharide 4'-kinase (B3PRD6; by sequence model)
- Rhizobium johnstonii (strain DSM 114642 / LMG 32736 / 3841) (Rhizobium leguminosarum bv. viciae): lpxK, Tetraacyldisaccharide 4'-kinase (Q1MKV3; by sequence model)
- Rhizobium leguminosarum bv. trifolii (strain WSM2304): lpxK, Tetraacyldisaccharide 4'-kinase (B5ZRZ4; by sequence model)
- Rhizobium meliloti (strain 1021) (Ensifer meliloti) (Sinorhizobium meliloti): lpxK, Tetraacyldisaccharide 4'-kinase (Q92RP7; by sequence model)
- Rhizobium rhizogenes (strain K84 / ATCC BAA-868) (Agrobacterium radiobacter): lpxK, Tetraacyldisaccharide 4'-kinase (B9JA09; by sequence model)
- Rhodopirellula baltica (strain DSM 10527 / NCIMB 13988 / SH1): lpxK, Tetraacyldisaccharide 4'-kinase (Q7UNW7; by sequence model)
- Rhodopseudomonas palustris (strain ATCC BAA-98 / CGA009): lpxK, Tetraacyldisaccharide 4'-kinase (Q6NAM5; by sequence model)
- Rhodopseudomonas palustris (strain BisA53): lpxK, Tetraacyldisaccharide 4'-kinase (Q07T97; by sequence model)
- Rhodopseudomonas palustris (strain BisB18): lpxK, Tetraacyldisaccharide 4'-kinase (Q20XB0; by sequence model)
- Rhodopseudomonas palustris (strain BisB5): lpxK, Tetraacyldisaccharide 4'-kinase (Q131B2; by sequence model)
- Rhodopseudomonas palustris (strain HaA2): lpxK, Tetraacyldisaccharide 4'-kinase (Q2IYZ6; by sequence model)
- Rhodopseudomonas palustris (strain TIE-1): lpxK, Tetraacyldisaccharide 4'-kinase (B3QIG6; by sequence model)
- Rhodospirillum centenum (strain ATCC 51521 / SW): lpxK, Tetraacyldisaccharide 4'-kinase (B6IXD8; by sequence model)
- Rhodospirillum rubrum (strain ATCC 11170 / ATH 1.1.1 / DSM 467 / LMG 4362 / NCIMB 8255 / S1): lpxK, Tetraacyldisaccharide 4'-kinase (Q2RWV9; by sequence model)
- Rickettsia africae (strain ESF-5): lpxK, Tetraacyldisaccharide 4'-kinase (C3PLI9; by sequence model)
- Rickettsia akari (strain Hartford): lpxK, Tetraacyldisaccharide 4'-kinase (A8GPM5; by sequence model)
- Rickettsia bellii (strain OSU 85-389): lpxK, Tetraacyldisaccharide 4'-kinase (A8GXU5; by sequence model)
- Rickettsia bellii (strain RML369-C): lpxK, Tetraacyldisaccharide 4'-kinase (Q1RK48; by sequence model)
- Rickettsia canadensis (strain McKiel): lpxK, Tetraacyldisaccharide 4'-kinase (A8EZT1; by sequence model)
- Rickettsia conorii (strain ATCC VR-613 / Malish 7): lpxK, Tetraacyldisaccharide 4'-kinase (Q92GN1; by sequence model)
- Rickettsia felis (strain ATCC VR-1525 / URRWXCal2) (Rickettsia azadi): lpxK, Tetraacyldisaccharide 4'-kinase (Q4UN11; by sequence model)
- Rickettsia massiliae (strain Mtu5): lpxK, Tetraacyldisaccharide 4'-kinase (A8F2K3; by sequence model)
- Rickettsia montanensis: lpxK, Tetraacyldisaccharide 4'-kinase (P58186; by sequence model)
- Rickettsia peacockii (strain Rustic): lpxK, Tetraacyldisaccharide 4'-kinase (C4K0S8; by sequence model)
- Rickettsia prowazekii (strain Madrid E): lpxK, Tetraacyldisaccharide 4'-kinase (Q9ZCL0; by sequence model)
- Rickettsia rickettsii: lpxK, Tetraacyldisaccharide 4'-kinase (P58187; by sequence model)
- Rickettsia rickettsii (strain Iowa): lpxK, Tetraacyldisaccharide 4'-kinase (B0BUY7; by sequence model)
- Rickettsia rickettsii (strain Sheila Smith): lpxK, Tetraacyldisaccharide 4'-kinase (A8GTE9; by sequence model)
- Rickettsia typhi (strain ATCC VR-144 / Wilmington): lpxK, Tetraacyldisaccharide 4'-kinase (P58188; by sequence model)
- Roseobacter denitrificans (strain ATCC 33942 / OCh 114) (Erythrobacter sp. (strain OCh 114)) (Roseobacter denitrificans): lpxK, Tetraacyldisaccharide 4'-kinase (Q16DC4; by sequence model)
- Ruegeria pomeroyi (strain ATCC 700808 / DSM 15171 / DSS-3) (Silicibacter pomeroyi): lpxK, Tetraacyldisaccharide 4'-kinase (Q5LMW7; by sequence model)
- Ruegeria sp. (strain TM1040) (Silicibacter sp.): lpxK, Tetraacyldisaccharide 4'-kinase (Q1GD92; by sequence model)
- Ruthia magnifica subsp. Calyptogena magnifica: lpxK, Tetraacyldisaccharide 4'-kinase (A1AXA3; by sequence model)
- Saccharophagus degradans (strain 2-40 / ATCC 43961 / DSM 17024): lpxK, Tetraacyldisaccharide 4'-kinase (Q21J10; by sequence model)
- Salmonella agona (strain SL483): lpxK, Tetraacyldisaccharide 4'-kinase (B5F168; by sequence model)
- Salmonella arizonae (strain ATCC BAA-731 / CDC346-86 / RSK2980): lpxK, Tetraacyldisaccharide 4'-kinase (A9MHW7; by sequence model)
- Salmonella choleraesuis (strain SC-B67): lpxK, Tetraacyldisaccharide 4'-kinase (Q57R13; by sequence model)
- Salmonella dublin (strain CT_02021853): lpxK, Tetraacyldisaccharide 4'-kinase (B5FQ58; by sequence model)
- Salmonella enteritidis PT4 (strain P125109): lpxK, Tetraacyldisaccharide 4'-kinase (B5QZB9; by sequence model)
- Salmonella gallinarum (strain 287/91 / NCTC 13346): lpxK, Tetraacyldisaccharide 4'-kinase (B5R8K2; by sequence model)
- Salmonella heidelberg (strain SL476): lpxK, Tetraacyldisaccharide 4'-kinase (B4TDQ2; by sequence model)
- Salmonella newport (strain SL254): lpxK, Tetraacyldisaccharide 4'-kinase (B4T149; by sequence model)
- Salmonella paratyphi A (strain AKU_12601): lpxK, Tetraacyldisaccharide 4'-kinase (B5BBP3; by sequence model)
- Salmonella paratyphi A (strain ATCC 9150 / SARB42): lpxK, Tetraacyldisaccharide 4'-kinase (Q5PGH1; by sequence model)
- Salmonella paratyphi B (strain ATCC BAA-1250 / SPB7): lpxK, Tetraacyldisaccharide 4'-kinase (A9N7U7; by sequence model)
- Salmonella paratyphi C (strain RKS4594): lpxK, Tetraacyldisaccharide 4'-kinase (C0PXV2; by sequence model)
- Salmonella schwarzengrund (strain CVM19633): lpxK, Tetraacyldisaccharide 4'-kinase (B4TRU7; by sequence model)
- Salmonella typhi: lpxK, Tetraacyldisaccharide 4'-kinase (Q8Z801; by sequence model)
- Salmonella typhimurium (strain LT2 / SGSC1412 / ATCC 700720): lpxK, Tetraacyldisaccharide 4'-kinase (Q8ZQC2; by sequence model)
- Serratia proteamaculans (strain 568): lpxK, Tetraacyldisaccharide 4'-kinase (A8GCH7; by sequence model)
- Shewanella amazonensis (strain ATCC BAA-1098 / SB2B): lpxK, Tetraacyldisaccharide 4'-kinase (A1S589; by sequence model)
- Shewanella baltica (strain OS155 / ATCC BAA-1091): lpxK, Tetraacyldisaccharide 4'-kinase (A3D382; by sequence model)
- Shewanella baltica (strain OS185): lpxK, Tetraacyldisaccharide 4'-kinase (A6WLX5; by sequence model)
- Shewanella baltica (strain OS195): lpxK, Tetraacyldisaccharide 4'-kinase (A9KXE0; by sequence model)
- Shewanella denitrificans (strain OS217 / ATCC BAA-1090 / DSM 15013): lpxK, Tetraacyldisaccharide 4'-kinase (Q12M47; by sequence model)
- Shewanella frigidimarina (strain NCIMB 400): lpxK, Tetraacyldisaccharide 4'-kinase (Q080T3; by sequence model)
- Shewanella halifaxensis (strain HAW-EB4): lpxK, Tetraacyldisaccharide 4'-kinase (B0TK43; by sequence model)
- Shewanella loihica (strain ATCC BAA-1088 / PV-4): lpxK, Tetraacyldisaccharide 4'-kinase (A3QDF8; by sequence model)
- Shewanella oneidensis (strain ATCC 700550 / JCM 31522 / CIP 106686 / LMG 19005 / NCIMB 14063 / MR-1): lpxK, Tetraacyldisaccharide 4'-kinase (Q8EDF1; by sequence model)
- Shewanella pealeana (strain ATCC 700345 / ANG-SQ1): lpxK, Tetraacyldisaccharide 4'-kinase (A8H3F7; by sequence model)
- Shewanella piezotolerans (strain WP3 / JCM 13877): lpxK, Tetraacyldisaccharide 4'-kinase (B8CNQ5; by sequence model)
- Shewanella putrefaciens (strain CN-32 / ATCC BAA-453): lpxK, Tetraacyldisaccharide 4'-kinase (A4Y5Q0; by sequence model)
- Shewanella sediminis (strain HAW-EB3): lpxK, Tetraacyldisaccharide 4'-kinase (A8FX59; by sequence model)
- Shewanella sp. (strain ANA-3): lpxK, Tetraacyldisaccharide 4'-kinase (A0KYE1; by sequence model)
- Shewanella sp. (strain MR-4): lpxK, Tetraacyldisaccharide 4'-kinase (Q0HHH5; by sequence model)
- Shewanella sp. (strain MR-7): lpxK, Tetraacyldisaccharide 4'-kinase (Q0HTS9; by sequence model)
- Shewanella sp. (strain W3-18-1): lpxK, Tetraacyldisaccharide 4'-kinase (A1RL20; by sequence model)
- Shewanella woodyi (strain ATCC 51908 / MS32): lpxK, Tetraacyldisaccharide 4'-kinase (B1KNM7; by sequence model)
- Shigella boydii serotype 18 (strain CDC 3083-94 / BS512): lpxK, Tetraacyldisaccharide 4'-kinase (B2TUG4; by sequence model)
- Shigella boydii serotype 4 (strain Sb227): lpxK, Tetraacyldisaccharide 4'-kinase (Q31YT5; by sequence model)
- Shigella dysenteriae serotype 1 (strain Sd197): lpxK, Tetraacyldisaccharide 4'-kinase (Q32E35; by sequence model)
- Shigella flexneri: lpxK, Tetraacyldisaccharide 4'-kinase (Q83RY7; by sequence model)
- Shigella flexneri serotype 5b (strain 8401): lpxK, Tetraacyldisaccharide 4'-kinase (Q0SX00; by sequence model)
- Shigella sonnei (strain Ss046): lpxK, Tetraacyldisaccharide 4'-kinase (Q3Z3K6; by sequence model)
- Sinorhizobium fredii (strain NBRC 101917 / NGR234): lpxK, Tetraacyldisaccharide 4'-kinase (C3MGV8; by sequence model)
- Sinorhizobium medicae (strain WSM419) (Ensifer medicae): lpxK, Tetraacyldisaccharide 4'-kinase (A6U6K3; by sequence model)
- Sodalis glossinidius (strain morsitans): lpxK, Tetraacyldisaccharide 4'-kinase (Q2NUA4; by sequence model)
- Stenotrophomonas maltophilia (strain K279a): lpxK, Tetraacyldisaccharide 4'-kinase (B2FK22; by sequence model)
- Stenotrophomonas maltophilia (strain R551-3): lpxK, Tetraacyldisaccharide 4'-kinase (B4SQP9; by sequence model)
- Stutzerimonas stutzeri (strain A1501) (Pseudomonas stutzeri): lpxK, Tetraacyldisaccharide 4'-kinase (A4VMT5; by sequence model)
- Syntrophobacter fumaroxidans (strain DSM 10017 / MPOB): lpxK, Tetraacyldisaccharide 4'-kinase (A0LF44; by sequence model)
- Syntrophotalea carbinolica (strain DSM 2380 / NBRC 103641 / GraBd1) (Pelobacter carbinolicus): lpxK, Tetraacyldisaccharide 4'-kinase (Q3A547; by sequence model)
- Syntrophus aciditrophicus (strain SB): lpxK, Tetraacyldisaccharide 4'-kinase (Q2LVL1; by sequence model)
- Thiobacillus denitrificans (strain ATCC 25259 / T1): lpxK, Tetraacyldisaccharide 4'-kinase (Q3SIR4; by sequence model)
- Tolumonas auensis (strain DSM 9187 / NBRC 110442 / TA 4): lpxK, Tetraacyldisaccharide 4'-kinase (C4L8W2; by sequence model)
- Verminephrobacter eiseniae (strain EF01-2): lpxK, Tetraacyldisaccharide 4'-kinase (A1WSH4)
- Vesicomyosocius okutanii subsp. Calyptogena okutanii (strain HA): lpxK, Tetraacyldisaccharide 4'-kinase (A5CVZ9; by sequence model)
- Vibrio atlanticus (strain LGP32) (Vibrio splendidus (strain Mel32)): lpxK, Tetraacyldisaccharide 4'-kinase (B7VH37; by sequence model)
- Vibrio campbellii (strain ATCC BAA-1116): lpxK, Tetraacyldisaccharide 4'-kinase (A7MV09; by sequence model)
- Vibrio cholerae serotype O1 (strain ATCC 39315 / El Tor Inaba N16961): lpxK, Tetraacyldisaccharide 4'-kinase (Q9KQX0; by sequence model)
- Vibrio cholerae serotype O1 (strain ATCC 39541 / Classical Ogawa 395 / O395): lpxK, Tetraacyldisaccharide 4'-kinase (A5F728; by sequence model)
- Vibrio parahaemolyticus serotype O3:K6 (strain RIMD 2210633): lpxK, Tetraacyldisaccharide 4'-kinase (Q87R15; by sequence model)
- Vibrio vulnificus (strain CMCP6): lpxK, Tetraacyldisaccharide 4'-kinase (Q8DAV1; by sequence model)
- Vibrio vulnificus (strain YJ016): lpxK, Tetraacyldisaccharide 4'-kinase (Q7MJ08; by sequence model)
- Wigglesworthia glossinidia brevipalpis: lpxK, Tetraacyldisaccharide 4'-kinase (Q8D2U9; by sequence model)
- Wolinella succinogenes (strain ATCC 29543 / DSM 1740 / CCUG 13145 / JCM 31913 / LMG 7466 / NCTC 11488 / FDC 602W) (Vibrio succinogenes): lpxK, Tetraacyldisaccharide 4'-kinase (Q7MSR3; by sequence model)
- Xanthobacter versatilis: lpxK, Tetraacyldisaccharide 4'-kinase (A7IFD6; by sequence model)
- Xanthomonas campestris pv. campestris (strain 8004): lpxK, Tetraacyldisaccharide 4'-kinase (Q4UV64; by sequence model)
- Xanthomonas campestris pv. campestris (strain ATCC 33913 / DSM 3586 / NCPPB 528 / LMG 568 / P 25): lpxK, Tetraacyldisaccharide 4'-kinase (Q8P8W5; by sequence model)
- Xanthomonas campestris pv. campestris (strain B100): lpxK, Tetraacyldisaccharide 4'-kinase (B0RSH9; by sequence model)
- Xanthomonas citri pv. citri (strain 306): lpxK, Tetraacyldisaccharide 4'-kinase (Q8PKS4; by sequence model)
- Xanthomonas euvesicatoria pv. vesicatoria (strain 85-10) (Xanthomonas campestris pv. vesicatoria): lpxK, Tetraacyldisaccharide 4'-kinase (Q3BTC7; by sequence model)
- Xanthomonas oryzae pv. oryzae (strain KACC10331 / KXO85): lpxK, Tetraacyldisaccharide 4'-kinase (Q5H0H1; by sequence model)
- Xanthomonas oryzae pv. oryzae (strain MAFF 311018): lpxK, Tetraacyldisaccharide 4'-kinase (Q2P3E8; by sequence model)
- Xanthomonas oryzae pv. oryzae (strain PXO99A): lpxK, Tetraacyldisaccharide 4'-kinase (B2SKI3; by sequence model)
- Xylella fastidiosa (strain 9a5c): lpxK, Tetraacyldisaccharide 4'-kinase (Q9PEE6; by sequence model)
- Xylella fastidiosa (strain M12): lpxK, Tetraacyldisaccharide 4'-kinase (B0U4R4; by sequence model)
- Xylella fastidiosa (strain M23): lpxK, Tetraacyldisaccharide 4'-kinase (B2I804; by sequence model)
- Xylella fastidiosa (strain Temecula1 / ATCC 700964): lpxK, Tetraacyldisaccharide 4'-kinase (Q87EE9; by sequence model)
- Yersinia enterocolitica serotype O:8 / biotype 1B (strain NCTC 13174 / 8081): lpxK, Tetraacyldisaccharide 4'-kinase (A1JMK0; by sequence model)
- Yersinia pestis: lpxK, Tetraacyldisaccharide 4'-kinase (Q8ZGA8; by sequence model)
- Yersinia pestis (strain Pestoides F): lpxK, Tetraacyldisaccharide 4'-kinase (A4TN12; by sequence model)
- Yersinia pestis bv. Antiqua (strain Angola): lpxK, Tetraacyldisaccharide 4'-kinase (A9R7I8; by sequence model)
- Yersinia pestis bv. Antiqua (strain Antiqua): lpxK, Tetraacyldisaccharide 4'-kinase (Q1CA67; by sequence model)
- Yersinia pestis bv. Antiqua (strain Nepal516): lpxK, Tetraacyldisaccharide 4'-kinase (Q1CGH1; by sequence model)
- Yersinia pseudotuberculosis serotype I (strain IP32953): lpxK, Tetraacyldisaccharide 4'-kinase (Q66CI2; by sequence model)
- Yersinia pseudotuberculosis serotype IB (strain PB1/+): lpxK, Tetraacyldisaccharide 4'-kinase (B2KA30; by sequence model)
- Yersinia pseudotuberculosis serotype O:1b (strain IP 31758): lpxK, Tetraacyldisaccharide 4'-kinase (A7FJW3; by sequence model)
- Yersinia pseudotuberculosis serotype O:3 (strain YPIII): lpxK, Tetraacyldisaccharide 4'-kinase (B1JRD3; by sequence model)

Literature: PMID:23464738
